Pathway: glycine biosynthesis
Organism: Photobacterium profundum (strain SS9)

Class: Amino-acid biosynthesis

Sub-pathway: glycine from L-serine
Step 1 of 1: Serine hydroxymethyltransferase 1, gene glyA1 (PBPRA0795), UniProt Q6LU17, EC 2.1.2.1
  (6R)-5,10-methylene-5,6,7,8-tetrahydrofolate + glycine + H2O = (6S)-5,6,7,8-tetrahydrofolate + L-serine [RHEA:15481]
  Cofactors: pyridoxal 5'-phosphate
  Location: Cytoplasm
  Function: Catalyzes the reversible interconversion of serine and glycine with tetrahydrofolate (THF) serving as the one-carbon carrier. This reaction serves as the major source of one-carbon groups required for the biosynthesis of purines, thymidylate, methionine, and other important biomolecules. Also exhibits THF-independent aldolase activity toward beta-hydroxyamino acids, producing glycine and aldehydes, via a retro-aldol mechanism.
  Evidence for the pathway: by sequence model
Step 1 of 1: Serine hydroxymethyltransferase 2, gene glyA2 (PBPRB1322), UniProt Q6LHN7, EC 2.1.2.1
  (6R)-5,10-methylene-5,6,7,8-tetrahydrofolate + glycine + H2O = (6S)-5,6,7,8-tetrahydrofolate + L-serine [RHEA:15481]
  Cofactors: pyridoxal 5'-phosphate
  Location: Cytoplasm
  Evidence for the pathway: by sequence model
